Drug group: beta3-Adrenergic receptor agonist
KEGG drug group DG01453

Class:
  Cardiovascular agent
  DG01456  Adrenergic receptor agonist
  DG01455  beta-Adrenergic receptor agonist

Members:
  D10533  Umeclidinium bromide and vilanterol  <JP/US>
  D09535  Mirabegron (JAN/USAN/INN)  <JP/US>
  Amibegron
  D08850  Amibegron (USAN/INN)
  D08851  Amibegron hydrochloride (USAN)
  D02702  Talibegron hydrochloride (USAN)
  D05879  Solabegron hydrochloride (USAN)
  D09344  Fasobegron (INN)
  D09732  Ritobegron ethyl hydrochloride (JAN)
